Enzyme: aminolevulinate transaminase
EC 2.6.1.43
Class: Transferases > Transferring nitrogenous groups > Transaminases
Systematic name: 5-aminolevulinate:pyruvate aminotransferase
Also called: aminolevulinate aminotransferase; gamma,delta-dioxovalerate aminotransferase; gamma,delta-dioxovaleric acid transaminase; 4,5-dioxovalerate aminotransferase; 4,5-dioxovaleric acid transaminase; 4,5-dioxovaleric transaminase; 5-aminolevulinic acid transaminase; alanine-gamma,delta-dioxovalerate aminotransferase; alanine-dioxovalerate aminotransferase; alanine:4,5-dioxovalerate aminotransferase; aminolevulinic acid transaminase; dioxovalerate transaminase; L-alanine-4,5-dioxovalerate aminotransferase; L-alanine:4,5-dioxovaleric acid transaminase; L-alanine:dioxovalerate transaminase; DOVA transaminase; 4,5-dioxovaleric acid aminotransferase

Reaction:
- 5-aminolevulinate + pyruvate = 4,5-dioxopentanoate + L-alanine

Reactions in KEGG:
- 5-Aminolevulinate + Pyruvate <=> 4,5-Dioxopentanoate + L-Alanine (R02271)

Substrates:
- 5-aminolevulinate; pyruvate

Products:
- 4,5-dioxopentanoate; L-alanine

Pathways:
- Porphyrin metabolism (map00860)

Comment:
- A pyridoxal-phosphate protein.

History:
- EC 2.6.1.43 created 1972

References:
- GIBSON KD et al. Biosynthesis of porphyrins and chlorophylls. Nature 192:204-8 (1961) PMID:13898421
- NEUBERGER A and TURNER JM. gamma,delta-Dioxovalerate aminotransferase activity in Rhodopseudomonas spheroides. Biochim Biophys Acta 67:342-5 (1963) PMID:13938132
